A biotransformation pathway from the EAWAG-SOIL package
The metabolic pathway of Atonik in soil under aerobic conditions was similar in all soils : 14C-Atonik was rapidly degraded to carbon dioxide. The maximum amount of 14CO2 evolved from soils I (20°C/ 10°C) to IV accounted for up to 54.9% / 49.1%, 60.8%, 58.8% and 61.5% of the applied radioactivity, respectively, within 120 days of incubation. Ortho-nitrophenol (o-NP) was detected in the ethylene glycol amounting to a maximum of 10.3% in soil II. Besides 14CO2, two unknown radioactive fractions were detected. None of the radioactive fractions exceeded an amount of 3.1% of the applied radioactivity. The non-extractable radioactivity reached a maximum of 54.2% (day 2), 54.6% (day 7, 10°C), 40.8% (day 14), 50.1% (day 2), 38.7 (day 2) in soils I-IV, respectively. The non-extractable radioactivity decreased in all soils until day 120 by further mineralisation to carbon dioxide. The results showed that 14C-atonik was rapidly degraded via a series of minor metabolites mainly to 14CO2. Incorporation of its residues into the organic matter of the soils played also an important role. However the incorporated residues were further mineralised to carbon dioxide with time.

Pathway: Sodium Nitrocompounds (enviPath, EAWAG-SOIL).